Relations of Homo sapiens TSPAN9-IT1 in Comparative Toxicogenomics Database, through Pathway Commons

TSPAN9-IT1 is affected by propofol [PMID 35238236].